EC 1.14.19.23: acyl-lipid (n+3)-(Z)-desaturase (ferredoxin)

Other names: acyl-lipid omega(6)-desaturase (ferredoxin); linoleate synthase; oleate desaturase; oleoyl-CoA desaturase; phosphatidylcholine desaturase
Class: Oxidoreductases (EC 1.-.-.-) > Acting on paired donors, with incorporation or reduction of molecular oxygen. The oxygen incorporated need not be derived from O2 (EC 1.14.-.-) > With oxidation of a pair of donors resulting in the reduction of molecular oxygen to two molecules of water (EC 1.14.19.-)
Reaction catalysed:
- a (9Z)-octadecenoyl-containing glycerolipid + 2 reduced [2Fe-2S]-[ferredoxin] + O2 + 2 H(+) = a (9Z,12Z)-octadecadienoyl-containing glycerolipid + 2 oxidized [2Fe-2S]-[ferredoxin] + 2 H2O
Rhea reactions: a (9Z)-octadecenoyl-containing glycerolipid + 2 reduced [2Fe-2S]-[ferredoxin] + O2 + 2 H(+) = a (9Z,12Z)-octadecadienoyl-containing glycerolipid + 2 oxidized [2Fe-2S]-[ferredoxin] + 2 H2O (RHEA:46376)
Comments:
- This plastidial enzyme is able to insert a cis double bond in monounsaturated fatty acids incorporated into glycerolipids.
- The enzyme introduces the new bond at a position 3 carbons away from the existing double bond, toward the methyl end of the fatty acid.
- The native substrates are oleoyl (18:1 Delta(9)) and (Z)-hexadec-7-enoyl (16:1 Delta(7)) groups attached to either position of the glycerol backbone in glycerolipids, resulting in the introduction of the second double bond at positions 12 and 10, respectively This prompted the suggestion that this is an omega(6) desaturase.
- However, when acting on palmitoleoyl groups(16:1 Delta(9)), the enzyme introduces the second double bond at position 12 (omega(4)), indicating it is an (n+3) desaturase. cf. EC 1.14.19.34.
Pathways recorded on its proteins:
- Lipid metabolism; polyunsaturated fatty acid biosynthesis (4)

Swiss-Prot proteins (4 in 4 organisms):
- Arabidopsis thaliana (Mouse-ear cress): FAD6 (P46312)
- Brassica napus (Rape): P48627
- Glycine max (Soybean) (Glycine hispida): P48628
- Spinacia oleracea (Spinach): FAD6 (P48629)
